GEMIN6: pathway-derived functional interactions
Reactome functional interaction network. Organism: Homo sapiens.

GEMIN6 is acted on by [activation] AAAS, NDC1, NUP107, NUP133, NUP153, NUP155, NUP160, NUP188, NUP205, NUP210, NUP214, NUP35, NUP37, NUP42, NUP43, NUP50, NUP54, NUP58, NUP62, NUP85, NUP88, NUP93, NUP98, POM121, POM121C, RAE1, RANBP2, SEC13, SEH1L, TPR.
GEMIN6 is acted on by [catalysis] CLNS1A, PRMT5, TGS1, WDR77.
GEMIN6 is functionally linked, without direction, to [same complex, shared input] SNRPB, SNRPD1, SNRPD2, SNRPD3, SNRPE, SNRPF, SNRPG, SNUPN.
GEMIN6 is functionally linked, without direction, to [same complex] DDX20, GEMIN2, GEMIN4, GEMIN5, GEMIN7, GEMIN8, SMN1.